Metabolic engineering of Escherichia coli for the production of 1,3-diaminopropane, a three carbon diamine
Metabolic engineering of Escherichia coli for the production of 1,3-diaminopropane, a three carbon diamine. Tong Un Chae, et al. Sci Rep. 2015;5:13040. PMC4531320, F2

Red arrow indicates enforced flux achieved by overexpression of target gene using either plasmid-based expression or changing native promoter to trc promoter. Dotted arrow indicates feedback inhibition. Red X indicates genes knocked out, promoter change, or removal of feedback inhibition as indicated. The codon optimized dat and ddc genes are represented as datopt and ddcopt, respectively. Abbreviations of genes and metabolites are as shown in . Other genes and metabolites shown here are: pfkA, 6-phosphofructokinase I; pfkB, 6-phosphofructokinase II; gltA, citrate synthase; aspC, aspartate aminotransferase; thrA, aspartokinase I; metL, aspartokinase II; lysC, aspartokinase III; asd, aspartate-semialdehyde dehydrogenase; ASPP, L-4-aspartyl-phosphate.
